FKBP51 Modulates Autophagic PathwaysA: FKBP51 Scaffolds AKT1-PHLPP to Activate Autophagy
FKBP5/FKBP51-mediated signaling pathways in neuropsychiatric diseases: Insights for biomarker development and targeted therapies. Yinglong Liu, et al. Neurobiol Stress. 2025 Nov;39(NA). PMC12489926, F7

FKBP51 Modulates Autophagic PathwaysA: FKBP51 Scaffolds AKT1-PHLPP to Activate Autophagy. In antidepressant contexts, FKBP51 acts as a scaffold facilitating PHLPP-AKT1 interaction. This enhances AKT1 dephosphorylation/inactivation, reducing Beclin1 phosphorylation. Consequently, autophagy initiation and autophagosome formation are amplified.B: FKBP51 Amplifies PINK1/Parkin-Mediated Mitophagy. Copper stress elevates FKBP5, suppressing PPAR-γ. This drives PINK1 accumulation on damaged mitochondria, triggering Parkin-mediated ubiquitination. Enhanced FKBP5 promotes autophagosome formation and flux, facilitating clearance of dysfunctional mitochondria

Possible Homo sapiens genes, matched automatically to the figure's text: FKBP5, TGM1, GTF2H1, SQSTM1, KHDRBS1, NUP62, DCTN4
